# RAB11A-TBXA2Rbeta complex

Organism: Homo sapiens
Source: CORUM
Cell line: HEK293 cells
Purification: coimmunoprecipitation
Reference: PMID 16126723

Thromboxane A2 receptor variant beta (TPbeta) preferentially interacts with GDP-bound Rab11. The study demonstrated a direct interaction between Rab11 and a membrane receptor which determines the intracellular trafficking and recycling to the cell surface of the receptor after internalization (PMID: 16126723). TBXA2R is alternatively spliced in the C terminus resulting in two isoforms, TPalpha (343 amino acids) and TPbeta (407 amino acids), which share the first 328 amino acids. The variant in this complex is TPbeta.

Subunits (2):
- RAB11A (RAB11A, member RAS oncogene family): Ras-related protein Rab-11A
- TBXA2R (thromboxane A2 receptor): Thromboxane A2 receptor

Synonyms: RAB11-TPbeta complex
Functions: receptor recycling; GTPase activity; thromboxane A2 receptor activity; intracellular protein transport; G protein-coupled receptor signaling pathway
